Curated chemical-gene interactions, Comparative Toxicogenomics Database
Organism: Chilo suppressalis

The compound results in increased expression of mRNA:
- SOD2 (PMID 29939281)

Compound: Copper Sulfate (MeSH D019327)
